A biochemical reaction

[Equation]
Taurine + 2-Oxoglutarate + Oxygen <=> Sulfite + Aminoacetaldehyde + Succinate + CO2

[Compounds]
  Oxygen (C00007, O2)
  CO2 (C00011, CO2)
  2-Oxoglutarate (C00026, C5H6O5)
  Succinate (C00042, C4H6O4)
  Sulfite (C00094, H2SO3)
  Taurine (C00245, C2H7NO3S)
  Aminoacetaldehyde (C06735, C2H5NO)

[Substrate-product pairs]
  Taurine / Aminoacetaldehyde (RC01331)

[Pathways]
  Taurine and hypotaurine metabolism (map00430)
  Sulfur metabolism (map00920)

The reaction described above: taurine,2-oxoglutarate:O2 oxidoreductase (sulfite-forming)
KEGG reaction R05320

[Enzymes]
  taurine dioxygenase (EC 1.14.11.17)

[Orthologs]
  taurine dioxygenase (tauD, K03119): E. coli tauD

[Cross-references]
  RHEA: 15912
